Sodium Cholate
Danio rerio, Comparative Toxicogenomics Database, MeSH D020358

Effects on cell and tissue processes:
- [Cadmium affects metabolic process] which results in decreased abundance of Sodium Cholate, in Intestines (PMID 39288879)
- [[Cadmium co-treated with [Polypropylenes results in increased abundance of Microplastics]] affects metabolic process] which results in decreased abundance of Sodium Cholate, in Intestines (PMID 39288879)
- [[Cadmium co-treated with [Polyvinyl Chloride results in increased abundance of Microplastics]] affects metabolic process] which results in decreased abundance of Sodium Cholate, in Intestines (PMID 39288879)
- [[Polypropylenes results in increased abundance of Microplastics] which affects metabolic process] which results in decreased abundance of Sodium Cholate, in Intestines (PMID 39288879)
- [[Polyvinyl Chloride results in increased abundance of Microplastics] which affects metabolic process] which results in decreased abundance of Sodium Cholate, in Intestines (PMID 39288879)
